# Peptide methionine sulfoxide reductase MsrA (gene MSRA, UniProt Q0BPD5, HMDBP13682); also called Protein-methionine-S-oxide reductase, Peptide-methionine (S)-S-oxide reductase, Peptide Met(O) reductase

Organism: Granulibacter bethesdensis CGDNIH1
EC: 1.8.4.11
Specific function: Has an important function as a repair enzyme for proteins that have been inactivated by oxidation. Catalyzes the reversible oxidation-reduction of methionine sulfoxide in proteins to methionine.
Domains: PMSR (PF01625)

## Gene Ontology
Biological process: cellular protein modification process
Molecular function: peptide-methionine (S)-S-oxide reductase activity; L-methionine:thioredoxin-disulfide S-oxidoreductase activity

## References
PMID 17827295